Text mining of the figure suggests these Homo sapiens genes: APOL6, LAP3, BCL2, UTP18, CAT, MAPK1, TNF, APLN, HIF3A, STC1, SULF2, MICU1, EPAS1, NFKB1, HDAC11, HIF1A, FBXO31, DIO2, CD4, CTNNB1, SLC6A8, SLC2A5, DMTN, SERPINB8, SLC25A20, REL, NRP2, SEC22B, SLC16A3, RELA, NFKB2, RELB

Caption: Networks analysis of the 24 differentially expressed genes with potential miRNA-mRNA interactions in hypoxic AC16 CMs. The network analyses of the 24 differentially expressed genes with potential miRNA-mRNA interactions in hypoxic AC16 CMs were investigated using Ingenuity®Pathway Analysis software. (A) In network 1, 14 targeted genes (DIO2, SLC2A5, APOL6, HDAC11, STC1, MME, CHAC1, APLN, TFRC, CD4, HIF3A, BCL2, DMTN, and SLC6A8) were associated with free radical scavenging, small molecule biochemistry, and carbohydrate metabolism. (B) In network 2, seven targeted genes (SLC7A11, ACVRL1, BNIP3L, MME, METTL7A, TNS1, and GPR68) were associated with cancer, organismal injury and abnormalities, and cell death and survival. In network 3, only CAMK1D was associated with carbohydrate metabolism, small molecule biochemistry, and digestive system development and function. CMs, cardiomyocytes; miRNA, microRNA. Diamonds, horizontal ovals, vertical ovals, squares, rectangles, trapezoids, and inverted triangles represent enzymes, transcription regulators, transmembrane receptors, cytokines, ligand-dependent nuclear receptors, transporters, and kinases, respectively. Solid and dashed lines represent direct and indirect action, respectively. Red and green symbols represent upregulated and downregulated molecules, respectively.
Paper: Deduction of novel genes potentially involved in hypoxic AC16 human cardiomyocytes using next-generation sequencing and bioinformatics approaches. Wen-Hsien Lee, et al. Int J Mol Med. 2018 Nov;42(5):2489-2502. PMC6192719
Pathway figure: Deduction of novel genes potentially involved in hypoxic AC16 human cardiomyocytes using next-generation sequencing and bioinformatics approaches
